BioModels BIOMD0000000078: Leloup2003_CircClock_LD

Organism: Mammalia
Publication: PMID 12775757
Annotated as: GO:0009649, KEGG hsa04710

This model is described in the paper Toward a detailed computational model for the mammalian circadian clock . In this model only interlocked negative and positive regulation of Per, Cry, Bmal gene are involved. Some initial values were not provided, therefore they were chosen to fit the curves from the paper.
Figure2C is re-produced by odeSolver.

Compartments: cell (size 1) GO:0005623

Species
- Mb: symbol species_0; initial 9.5; CHEBI:33699. The initial concentration of Mb got from the curve in the paper at time=0
- Bc: symbol species_1; initial 2; UniProt O00327 BMAL1. In order to get the similar shape of the plot,we assigned 2nM as initial concentration for Bc
- Bcp: symbol species_2; initial 0; UniProt O00327 BMAL1
- Bn: symbol species_3; initial 1.9; UniProt O00327 BMAL1
- Cc: symbol species_4; initial 0; UniProt Q8IV71 CRY2; UniProt Q16526 CRY1
- Mc: symbol species_5; initial 1.7; CHEBI:33699. Initial concentration for Mc got from the value of the curve at time=0 in the paper.
- Ccp: symbol species_6; initial 0; UniProt Q8IV71 CRY2; UniProt Q16526 CRY1
- Mp: symbol species_7; initial 2.5; CHEBI:33699. Initial concentration for Mp got from the value of curve at time=0 in the paper.
- Pc: symbol species_8; initial 0; UniProt P56645 PER3; UniProt O15055 PER2; UniProt O15534 PER1
- Pcp: symbol species_9; initial 0; UniProt P56645 PER3; UniProt O15055 PER2; UniProt O15534 PER1
- PCc: symbol species_10; initial 0; UniProt P56645 PER3; UniProt Q8IV71 CRY2; UniProt O15534 PER1; UniProt Q16526 CRY1
- PCcp: symbol species_11; initial 0; UniProt P56645 PER3; UniProt Q8IV71 CRY2; UniProt O15534 PER1; UniProt Q16526 CRY1
- PCn: symbol species_12; initial 1; UniProt P56645 PER3; UniProt Q8IV71 CRY2; UniProt O15534 PER1; UniProt Q16526 CRY1
- Bnp: symbol species_13; initial 0; UniProt O00327 BMAL1
- PCnp: symbol species_14; initial 0; UniProt P56645 PER3; UniProt Q8IV71 CRY2; UniProt O15055 PER2; UniProt O15534 PER1; UniProt Q16526 CRY1
- In: symbol species_15; initial 0

Reactions
1. Mb synthesized: (nothing) => Mb
   modifier: Bn (lowers the rate)
   rate = cell * function_0(vsb, K, m, species_3)
   with vsb = 1, K (Kib) = 2.2, m = 2
   GO:0045892
2. Mb translated into protein: (nothing) => Bc
   modifier: Mb (raises the rate)
   rate = cell * function_1(k, species_0)
   with k (ksb) = 0.12
   GO:0006412
3. Mb nonspecific degradation: Mb => (nothing)
   rate = cell * k1 * species_0
   with k1 (kdmb) = 0.01
   GO:0051261
4. Bc phosphorylation: Bc => Bcp
   rate = cell * function_2(V, species_1, Km)
   with V (V1b) = 0.5, Km (Kp) = 0.1
   GO:0006468
5. Bc transfered from cytosolic to nuclear: Bc <=> Bn
   rate = cell * (k1 * species_1 - k2 * species_3)
   with k1 (k5) = 0.4, k2 (k6) = 0.2
   GO:0000060
6. Mc translated into protein: (nothing) => Cc
   modifier: Mc (raises the rate)
   rate = cell * function_1(k, species_5)
   with k (ksc) = 1.6
   GO:0006412
7. Mc nonspecific degradation: Mc => (nothing)
   rate = cell * k1 * species_5
   with k1 (kdmc) = 0.01
   GO:0051261
8. Cc phosphorylation: Cc => Ccp
   rate = cell * function_2(V, species_4, Km)
   with V (V1c) = 0.6, Km (Kp) = 0.1
   GO:0006468
9. Ccp specific degradation: Ccp => (nothing)
   rate = cell * function_2(V, species_6, Km)
   with V (vdcc) = 0.7, Km (Kd) = 0.3
   GO:0008233
10. Mp synthesis: (nothing) => Mp
   modifier: Bn
   rate = cell * function_3(parameter_0000082, species_3, n, K)
   with n = 4, K (Kap) = 0.7
   GO:0045893
11. Mp translated into protein: (nothing) => Pc
   modifier: Mp (raises the rate)
   rate = cell * function_1(k, species_7)
   with k (ksp) = 0.6
   GO:0006412
12. Pcp specific degradation: Pcp => (nothing)
   rate = cell * function_2(V, species_9, Km)
   with V (vdpc) = 0.7, Km (Kd) = 0.3
   GO:0008233
13. Pc phosphorylation: Pc => Pcp
   rate = cell * function_2(V, species_8, Km)
   with V (V1p) = 0.4, Km (Kp) = 0.1
   GO:0006468
14. Cc and Pc produce complex Per_Cry: Cc + Pc <=> PCc
   rate = cell * (k1 * species_4 * species_8 - k2 * species_10)
   with k1 (k3) = 0.4, k2 (k4) = 0.2
   GO:0043623
15. PCc phosphorylation: PCc => PCcp
   rate = cell * function_2(V, species_10, Km)
   with V (V1pc) = 0.4, Km (Kp) = 0.1
   GO:0006468
16. PCcp specific degradation: PCcp => (nothing)
   rate = cell * function_2(V, species_11, Km)
   with V (vdpcc) = 0.7, Km (Kd) = 0.3
   GO:0008233
17. PCc transfered into nuclear: PCc <=> PCn
   rate = cell * (k1 * species_10 - k2 * species_12)
   with k1 = 0.4, k2 = 0.2
   GO:0000060
18. PCnp nonspecific degradation: PCnp => (nothing)
   rate = cell * k1 * species_14
   with k1 (kdn) = 0.01
   GO:0051261
19. Bcp nonspecific degradation: Bcp => (nothing)
   rate = cell * k1 * species_2
   with k1 (kdn) = 0.01
   GO:0051261
20. Bnp nonspecific degradation: Bnp => (nothing)
   rate = cell * k1 * species_13
   with k1 (kdn) = 0.01
   GO:0051261
21. Mc synthesis: (nothing) => Mc
   modifier: Bn (raises the rate)
   rate = cell * function_3(Vs, species_3, n, K)
   with Vs (vsc) = 1.1, n = 4, K (Kac) = 0.6
   GO:0045893
22. PCn phosphorylation: PCn => PCnp
   rate = cell * function_2(V, species_12, Km)
   with V (V3pc) = 0.4, Km (Kp) = 0.1
   GO:0006468
23. Mp nonspecific degradation: Mp => (nothing)
   rate = cell * k1 * species_7
   with k1 (kdmp) = 0.01
   GO:0051261
24. Per_Cry and Clock_Bmal form inactive complex: PCn + Bn <=> In
   rate = cell * (k1 * species_12 * species_3 - k2 * species_15)
   with k1 (k7) = 0.5, k2 (k8) = 0.1
   GO:0043623
25. Mb specific degradation: Mb => (nothing)
   rate = cell * function_2(V, species_0, Km)
   with V (vmb) = 0.8, Km (Kmb) = 0.4
   GO:0008233
26. Mc specific degradation: Mc => (nothing)
   rate = cell * function_2(V, species_5, Km)
   with V (vmc) = 1, Km (Kmc) = 0.4
   GO:0008233
27. Mp specific degradation: Mp => (nothing)
   rate = cell * function_2(V, species_7, Km)
   with V (vmp) = 1.1, Km (Kmp) = 0.31
   GO:0008233
28. Pc nonspecific degradation: Pc => (nothing)
   rate = cell * k1 * species_8
   with k1 (kdn) = 0.01
   GO:0051261
29. Cc nonspecific degradation: Cc => (nothing)
   rate = cell * k1 * species_4
   with k1 (kdnc) = 0.12
   GO:0051261
30. Pcp nonspecific degradation: Pcp => (nothing)
   rate = cell * k1 * species_9
   with k1 (kdn) = 0.01
   GO:0051261
31. Ccp nonspecific degradation: Ccp => (nothing)
   rate = cell * k1 * species_6
   with k1 (kdn) = 0.01
   GO:0051261
32. PCcp nonspecific degradation: PCcp => (nothing)
   rate = cell * k1 * species_11
   with k1 (kdn) = 0.01
   GO:0051261
33. PCc nonspecific degradation: PCc => (nothing)
   rate = cell * k1 * species_10
   with k1 (kdn) = 0.01
   GO:0051261
34. PCnp specific degradation: PCnp => (nothing)
   rate = cell * function_2(V, species_14, Km)
   with V (vdpcn) = 0.7, Km (Kd) = 0.3
   GO:0008233
35. Bc nonspecific degradation: Bc => (nothing)
   rate = cell * k1 * species_1
   with k1 (kdn) = 0.01
   GO:0051261
36. Bcp specific degradation: Bcp => (nothing)
   rate = cell * function_2(V, species_2, Km)
   with V (vdbc) = 0.5, Km (Kd) = 0.3
   GO:0008233
37. Bn phosphorylation: Bn => Bnp
   rate = cell * function_2(V, species_3, Km)
   with V (V3b) = 0.5, Km (Kp) = 0.1
   GO:0006468
38. Bnp specific degradation: Bnp => (nothing)
   rate = cell * function_2(V, species_13, Km)
   with V (vdbn) = 0.6, Km (Kd) = 0.3
   GO:0008233
39. In nonspecific degration: In => (nothing)
   rate = cell * k1 * species_15
   with k1 (kdn) = 0.01
   GO:0051261
40. In specific degradation: In => (nothing)
   rate = cell * function_2(V, species_15, Km)
   with V (vdin) = 0.8, Km (Kd) = 0.3
   GO:0008233
41. Bn nonspecific degradation: Bn => (nothing)
   rate = cell * k1 * species_3
   with k1 (kdn) = 0.01
   GO:0051261
42. Bcp dephosphorylation: Bcp => Bc
   rate = cell * function_2(V, species_2, Km)
   with V (V2b) = 0.1, Km (Kdp) = 0.1
   GO:0006470
43. Bnp dephosphorylation: Bnp => Bn
   rate = cell * function_2(V, species_13, Km)
   with V (V4b) = 0.2, Km (Kdp) = 0.1
   GO:0006470
44. Ccp dephosphorylation: Ccp => Cc
   rate = cell * function_2(V, species_6, Km)
   with V (V2c) = 0.1, Km (Kdp) = 0.1
   GO:0006470
45. Pcp dephosphorylation: Pcp => Pc
   rate = cell * function_2(V, species_9, Km)
   with V (V2p) = 0.3, Km (Kdp) = 0.1
   GO:0006470
46. PCnp dephosphorylation: PCnp => PCn
   rate = cell * function_2(V, species_14, Km)
   with V (V4pc) = 0.1, Km (Kdp) = 0.1
   GO:0006470
47. PCn nonspecific degradation: PCn => (nothing)
   rate = cell * k1 * species_12
   with k1 (kdn) = 0.01
   GO:0051261
48. PCcp dephosphorylation: PCcp => PCc
   rate = cell * function_2(V, species_11, Km)
   with V (V2pc) = 0.1, Km (Kdp) = 0.1
   GO:0006470, GO:0016311

Rules and equations
- parameter_0000081 = functionDefinition_0000005(12)
- parameter_0000082 = 1.5 + (1.8 - 1.5) * parameter_0000081

Functions
- function_3(Vs, B, n, K) = Vs * B^n / (K^n + B^n)
- function_2(V, substrate, Km) = V * substrate / (Km + substrate)
- function_1(k, mRNA) = k * mRNA
- function_0(vsb, K, m, Bn) = vsb * K^m / (K^m + Bn^m)
- functionDefinition_0000005(length) = ceiling(sin(pi * time / length + 0.001) / 2)